Organism: Homo sapiens
Type: enzyme
EC: 6.1.1.12
Location: Cytoplasm
General function: Involved in nucleotide binding
Specific function: Catalyzes the specific attachment of an amino acid to its cognate tRNA in a 2 step reaction: the amino acid (AA) is first activated by ATP to form AA-AMP and then transferred to the acceptor end of the tRNA.
Domains: tRNA-synt_2 (PF00152), tRNA_anti (PF01336)

## Reactions
tRNA(Asp) + L-Aspartic acid + Adenosine triphosphate = L-Aspartyl-tRNA(Asp) + Pyrophosphate + Adenosine monophosphate (experimental data; R05577)

## Associated metabolites
L-Aspartic acid (PMID 17139284, 17016423, 10562565, 16597625, 8313877); Ureidosuccinic acid; Adenosine monophosphate; Pyrophosphate; Adenosine triphosphate; Phosphate

## Pathways
Aminoacyl-tRNA biosynthesis (map00970); Aspartate Metabolism (SMP00067); Canavan Disease (SMP00175); Hypoacetylaspartia (SMP00192)

## Gene Ontology
Biological process: protein complex assembly; aspartyl-tRNA aminoacylation
Cellular component: cytosol
Component: cell part; intracellular part; cytoplasm
Function: binding; nucleotide binding; catalytic activity; nucleoside binding; purine nucleoside binding; adenyl nucleotide binding; adenyl ribonucleotide binding; atp binding; ligase activity; nucleic acid binding; ligase activity, forming carbon-oxygen bonds; ligase activity, forming aminoacyl-trna and related compounds; aminoacyl-trna ligase activity; aspartate-trna ligase activity
Molecular function: ATP binding; aminoacylase activity; nucleic acid binding; aspartate-tRNA ligase activity
Process: metabolic process; biosynthetic process; macromolecule metabolic process; cellular macromolecule metabolic process; rna metabolic process; ncrna metabolic process; trna metabolic process; trna aminoacylation; trna aminoacylation for protein translation; macromolecule biosynthetic process; cellular macromolecule biosynthetic process; translation; aspartyl-trna aminoacylation

## References
PMID 14702039, PMID 15489334, PMID 19608861, PMID 18187866, PMID 19413330, PMID 2674137, PMID 18029264

Protein: Aspartate--tRNA ligase, cytoplasmic (gene DARS, UniProt P14868, HMDBP00608, locus 2q21.3); also called AspRS, Aspartate--tRNA ligase, Cell proliferation-inducing gene 40 protein, Aspartyl-tRNA synthetase